Selenocysteinyl-tRNA(Sec) biosynthesis in Chloroflexus aurantiacus (strain ATCC 29364 / DSM 637 / Y-400-fl)

Class: Aminoacyl-tRNA biosynthesis

Sub-pathway: L-seryl-tRNA(Sec) from L-serine and tRNA(Sec)
Step 1 of 1: Serine--tRNA ligase, gene serS (Chy400_0475), UniProt B9LIV1, EC 6.1.1.11
  tRNA(Ser) + L-serine + ATP = L-seryl-tRNA(Ser) + AMP + diphosphate + H(+) [RHEA:12292]
  tRNA(Sec) + L-serine + ATP = L-seryl-tRNA(Sec) + AMP + diphosphate + H(+) [RHEA:42580]
  Location: Cytoplasm
  Evidence for the pathway: by sequence model
